Equation: 2 alpha-D-glucose 1-phosphate + H2O = D-maltose + 2 phosphate
Left side:
- 2 x alpha-D-glucose 1-phosphate [α-D-glucose 1-phosphate(2−)]: CHEBI:58601; formula C6H11O9P, charge -2; SMILES O=P([O-])([O-])O[C@H]1O[C@H](CO)[C@@H](O)[C@H](O)[C@H]1O
- H2O [water]: CHEBI:15377; formula H2O, charge 0; SMILES O
Right side:
- D-maltose [maltose]: CHEBI:17306; formula C12H22O11, charge 0; SMILES OC[C@H]1O[C@H](O[C@H]2[C@H](O)[C@@H](O)C(O)O[C@@H]2CO)[C@H](O)[C@@H](O)[C@@H]1O
- 2 x phosphate [hydrogenphosphate]: CHEBI:43474; formula HO4P, charge -2; SMILES O=P([O-])([O-])O
Reaction SMILES (left to right): O=P([O-])([O-])O[C@H]1O[C@H](CO)[C@@H](O)[C@H](O)[C@H]1O.O=P([O-])([O-])O[C@H]1O[C@H](CO)[C@@H](O)[C@H](O)[C@H]1O.[H]O[H]>>OC[C@H]1O[C@H](O[C@H]2[C@H](O)[C@@H](O)C(O)O[C@@H]2CO)[C@H](O)[C@@H](O)[C@@H]1O.O=P([O-])([O-])O.O=P([O-])([O-])O
Status: approved, chemically balanced.

Literature: PMID:24275923

Enzyme classification: EC 2.4.1.139, maltose synthase
Gene Ontology function: GO:0050420 maltose synthase activity
Cross-references: MetaCyc MALTOSE-SYNTHASE-RXN; KEGG R00957
Rhea entry RHEA:22320.
